diniconazole
Xenopus laevis, Comparative Toxicogenomics Database, MeSH C049346

Interactions in context:
- diniconazole inhibits the reaction [[6-fluorotestosterone co-treated with Norgestrel] binds to and results in increased activity of AR.L protein] (PMID 33049310)
- diniconazole binds to and results in increased activity of ESR1.L protein (PMID 33049310)
- diniconazole binds to and results in increased activity of ESR2.L protein (PMID 33049310)
- diniconazole binds to and results in increased activity of THRA.L protein (PMID 33049310)
